Ligand: FK-881
Type: synthetic organic

Targets:
COX-1 [PTGS1] (inhibitor, inhibition, selective; pIC50 8.3; human; PMID 21745460)
COX-2 [PTGS2] (inhibitor, inhibition; pIC50 5.5; human; PMID 21745460)